Reaction: H2O + Pectate <-> Pectate + 4-(4-Deoxy-beta-D-gluc-4-enuronosyl)-D-galacturonate (SABIO-RK)